Regulon: UxuR2 regulon
Organism: Rhizobium sp. NGR234
Source: RegPrecise 3
Regulator type: Transcription factor
Size: 6 genes in 1 operons
Method: comparative genomics reconstruction; positions are relative to the first gene's start codon
Biological process: Galacturonate utilization
Regulator family: GntR/Others
Regulator locus tag: NGR_b19310
Regulog: UxuR2 - Rhizobiales

Regulated operons:
Operon uxuR2-dctP-dctQ-dctM-idnD2-uxuA
  Site: GAATTGGTATGACCACTTG at -63 (score 5.4)
  uxuR2 (NGR_b19310): Predicted transcriptional regulator for glucuronate/galacturonate utilization, GntR family
  dctP (NGR_b19300): TRAP-type transport system, periplasmic component, predicted N-acetylneuraminate-binding protein
  dctQ (NGR_b19290): TRAP-type C4-dicarboxylate transport system, small permease component
  dctM (NGR_b19280): TRAP-type transport system, large permease component, predicted N-acetylneuraminate transporter
  idnD2 (NGR_b19270): zinc-binding dehydrogenase similar to L-idonate 5-dehydrogenase
  uxuA (NGR_b19260): D-Mannonate dehydratase (EC 4.2.1.8)
